Relations of Homo sapiens MPO in Comparative Toxicogenomics Database, through Pathway Commons
Pathway Commons computed the links between genes from records about chemicals. Many just mean that two genes share a chemical or a treatment in the cited papers.

MPO catalyses a step that follows the step catalysed by ABCC1 [PMID 12485947, 12504668, 15498506, 15561710, 15845416, 19053318]; ABCC2 [PMID 29681089, 34085520]; ABCG2 [PMID 20332504]; AKR1C3 [PMID 21910479, 34085520]; AKR7A2 [PMID 21910479, 22001351, 34085520]; ALB [PMID 11961005, 34085520]; ALOX5 [PMID 9665099, 9870464, 10600166, 10698703, 10753880, 11013238 and 2 more]; AOC3 [PMID 16081681, 34085520]; APP [PMID 12192006, 24276282, 34085520]; ATP7A [PMID 29058724, 34085520]; ATP7B [PMID 24368744]; BMI1 [PMID 21445297]; CAT [PMID 7491977, 9825118, 11297530, 11641398, 18930813, 19231354 and 7 more]; CAV1 [PMID 18296501, 34085520]; CD28 [PMID 14607919, 34085520]; CPS1 [PMID 14718356, 34085520]; CSF1R [PMID 7884313, 34085520]; CSF2 [PMID 34085520, 37871686]; CXCL8 [PMID 28238931]; CYP1A1 [PMID 25061110, 34085520, 35395335]; CYP1A2 [PMID 23994743, 25061110, 31102647, 34085520, 34334558]; CYP2A6 [PMID 10616189, 11376561, 11393269, 11927840, 12401345, 15155557 and 3 more]; CYP2C19 [PMID 31102647]; CYP2C9 [PMID 12401345, 15155557, 24104198, 24246759, 25061110, 25084468 and 4 more]; CYP2D6 [PMID 10994872, 21402134, 24246759, 25061110, 31102647, 31248982 and 1 more].
MPO catalyses a step that follows the step catalysed by CYP2E1 [PMID 1666626, 10573527, 10994872, 15051535, 18845238, 25061110 and 2 more]; CYP3A4 [PMID 10994872, 21402134, 25061110, 25451576, 27485346, 31102647 and 2 more]; CYP3A5 [PMID 10994872, 21402134, 26302866, 31248982]; CYP4A11 [PMID 25061110, 34085520]; DCXR [PMID 28595002, 34085520]; DDAH2 [PMID 32135237, 34085520]; EPO [PMID 22013135]; ESR1 [PMID 18296501, 34085520]; F2 [PMID 8408661, 22244921, 34085520]; FMO1 [PMID 20199096, 20369854]; GCLC [PMID 12504668, 17724089, 18556457, 21728338, 21833590]; GCLM [PMID 12975258, 17724089, 32715377, 34085520]; GPX1 [PMID 8824885, 34085520]; GSK3B [PMID 25246272]; GSTA1 [PMID 16890185]; GSTM1 [PMID 18544910, 21925487, 25420021, 26867495]; GSTP1 [PMID 24246759]; GSTT1 [PMID 1666626, 15935803]; HLA-DRB1 [PMID 17075829, 34085520]; HMOX1 [PMID 15602829]; HTN3 [PMID 18975018, 34085520]; IAPP [PMID 23793354, 34085520]; IFNG [PMID 10205001, 11161985, 11520904, 11529938, 11907163, 12244038 and 12 more]; IGF1 [PMID 22843358, 34085520]; IL13 [PMID 24518246, 34085520].
MPO catalyses a step that follows the step catalysed by IL1A [PMID 16968468, 34085520]; IL1B [PMID 7519435, 8903404, 8982730, 9698594, 10802230, 11229466 and 17 more]; IL4 [PMID 12115740, 34085520]; IL5 [PMID 18206661, 34085520]; INS [PMID 22031853, 26739624, 34085520]; KLF4 [PMID 21833590]; KNG1 [PMID 10535458, 12672649, 34085520]; MYC [PMID 12226097]; NAT2 [PMID 18544910, 26867495]; NFE2L2 [PMID 11287661, 15885895, 19608619, 20124447, 22546375, 24211276 and 4 more]; NNMT [PMID 31909875]; NOS2 [PMID 9288130, 9706149, 9743513, 10620138, 10909967, 11341651 and 13 more]; NOS3 [PMID 12677255, 19011239, 20020783, 22134029, 34085520]; NQO1 [PMID 9343371, 15044633, 17490654, 19608619, 21034357, 34085520]; PARK7 [PMID 18331584]; PDGFRB [PMID 29857117]; PIK3CA [PMID 25601987, 34085520]; PNPLA6 [PMID 1666626, 20603202]; PON1 [PMID 20079818]; PON3 [PMID 20079818]; POR [PMID 20561902, 21215309, 25061110, 27558805, 29058724, 34085520]; PPARG [PMID 16527820, 34085520]; PRDX1 [PMID 34085520]; PRKAA1 [PMID 20580385, 34085520]; PRKCD [PMID 25523949, 34085520].
MPO catalyses a step that follows the step catalysed by PRL [PMID 21688280, 34085520]; PRNP [PMID 17112476, 34085520]; PTMA [PMID 19442654]; RFK [PMID 21308351]; SIRT6 [PMID 34085520, 36356655]; SLC22A6 [PMID 12388633]; SLC22A9 [PMID 12388633]; SLC39A2 [PMID 18385089]; SLC45A4 [PMID 29058724, 34085520]; SLC7A7 [PMID 11544277, 34085520]; SLCO1B1 [PMID 16479312]; SNCA [PMID 27026137, 27424009, 34085520]; SOD1 [PMID 1332049, 3889846, 8824885, 9665099, 10600166, 10753880 and 2 more]; SOD2 [PMID 10464329, 11297530, 11929863, 12538496, 15130278, 16162655 and 9 more]; SRC [PMID 18296501, 34085520]; TGFB1 [PMID 11260395, 14732287, 34769192]; TNF [PMID 7534305, 9374527, 9535218, 10802230, 12723939, 16492401 and 14 more]; TP53 [PMID 12967322]; TYR [PMID 20685355]; VEGFA [PMID 31162603, 34085520].
MPO catalyses a step that precedes the step catalysed by ABCC1 [PMID 17272743, 19053318, 31288001]; DHRS7 [PMID 24246760, 31248982]; GSTA1 [PMID 8886613, 9084911, 15946636, 31288001]; GSTA2 [PMID 9084911, 9877184, 15946636, 31288001]; GSTA4 [PMID 14727915, 31288001]; GSTM1 [PMID 6095330, 7826396, 8886613, 9084911, 9545290, 10973735 and 1 more]; GSTM2 [PMID 8924604, 10858281, 31288001]; GSTM3 [PMID 9545290, 31288001]; GSTP1 [PMID 7826396, 8886613, 9877184, 31288001]; GSTT1 [PMID 14727918, 31288001]; GSTZ1 [PMID 1846734, 31288001]; SOD2 [PMID 15964507, 16619034, 17895890, 18930813, 19265433, 21355852 and 2 more].
MPO changes the state of ABCC1 [PMID 15579473, 15628876, 31288001]; AKR1B1 [PMID 11306073, 31288001]; ALB [PMID 1666626, 6254679, 8831264, 9826945, 10746935, 11489749 and 9 more]; ALDH1A1 [PMID 22339434, 26262998]; ALDH2 [PMID 22339434, 26262998]; APOA1 [PMID 7772042, 24060682, 33861588, 34085520, 35575633]; APOE [PMID 17580963, 26262998]; APP [PMID 16081039, 26262998]; AR [PMID 28478275, 31288001]; AS3MT [PMID 22955273, 25349987, 31288001]; ATF2 [PMID 1666626, 23288922, 23791922]; ATF4 [PMID 24515801, 31288001]; BACH1 [PMID 1666626]; BID [PMID 1666626, 16219905, 17222828, 18951912, 19360361, 20939553 and 6 more]; CASP1 [PMID 1666626, 26262998, 30205151, 36646296]; CASP3 [PMID 1666626, 12140745, 15777082, 15816534, 15843039, 17196791 and 28 more]; CASP4 [PMID 1666626, 24053669]; CASP7 [PMID 1666626, 19064679, 24515801, 31288001]; CASP8 [PMID 1666626, 15777082, 17222828, 17320762, 20939553, 21745461 and 5 more]; CASP9 [PMID 1666626, 15777082, 15843039, 19360361, 20939553, 21745461 and 5 more]; CAT [PMID 10382262, 25614581]; CCL2 [PMID 1666626, 10919993, 19158351, 20946948, 22302391, 22465845 and 2 more]; CCL5 [PMID 10919993, 31288001]; CREB1 [PMID 1666626, 23288922]; CRYAA [PMID 29196190, 31248982].
MPO changes the state of CSF2 [PMID 1666626, 17491020, 23559866, 26262998, 30204913]; CTNNB1 [PMID 1666626, 28886972]; CXCL12 [PMID 1666626, 23559866]; CXCL8 [PMID 1666626, 10919993, 11504702, 17118622, 19464576, 20457211 and 11 more]; CYCS [PMID 20939553, 21745461]; CYP3A4 [PMID 18206979, 31288001]; FASLG [PMID 26262998, 27238871]; FOS [PMID 1666626, 23791922]; GAPDH [PMID 21827172, 22084934, 23009681, 26262998, 31288001]; GATA1 [PMID 1666626, 37329354]; GATA2 [PMID 1666626, 37329354]; GSTA1 [PMID 12147362, 31288001]; GSTA3 [PMID 15454730, 15595823, 31288001]; GSTM1 [PMID 22085405, 31288001]; GSTP1 [PMID 9463521, 26262998]; GSTZ1 [PMID 9396740, 11327815, 12852784, 15173170, 31288001]; HBA1 [PMID 1666626, 37329354]; HBB [PMID 1666626, 37329354]; HBD [PMID 1666626, 37329354]; HBG1 [PMID 1666626, 37329354]; HBG2 [PMID 1666626, 37329354]; HBM [PMID 1666626, 37329354]; HBP1 [PMID 1666626, 37329354]; HDAC2 [PMID 26262998, 26481333]; HMGB1 [PMID 25531135, 28444390].
MPO changes the state of HPRT1 [PMID 7772042, 19892774, 24060682, 34085520, 35575633]; HRAS [PMID 1666626, 9345283, 26047893, 31288001]; IFNG [PMID 17079650, 17491020, 18214930, 22331489, 25531135, 26262998 and 2 more]; IL10 [PMID 1666626, 17491020, 18214930, 23559866, 26262998, 31248982 and 2 more]; IL12B [PMID 31248982, 31958493]; IL13 [PMID 17079650, 18214930, 22331489, 25531135, 31288001]; IL15 [PMID 1666626, 23559866]; IL18 [PMID 1666626, 26262998, 36646296]; IL1A [PMID 25531135, 28444390]; IL1B [PMID 19464576, 25531135, 26262998, 28444390, 30204913, 31639409]; IL1RN [PMID 1666626, 23559866]; IL2 [PMID 17491020, 26262998]; IL4 [PMID 18214930, 31288001]; IL5 [PMID 22331489, 25531135]; IL6 [PMID 1666626, 17079650, 22302391, 23559866, 25531135, 26262998 and 4 more]; JUN [PMID 1666626, 11849044, 23288922, 23791922, 26262998]; KDR [PMID 16302797, 31248982]; LEF1 [PMID 1666626, 28886972]; MAPT [PMID 16180106, 31248982]; MIR122 [PMID 1666626, 23791922]; MMP1 [PMID 21742783, 26262998]; MMP10 [PMID 26262998, 30204913]; MMP12 [PMID 26262998, 30204913]; MMP13 [PMID 26262998, 30204913]; MMP14 [PMID 19661247, 26262998].
MPO changes the state of MMP2 [PMID 1666626, 15147517, 15531749, 16936130, 18055817, 26262998 and 1 more]; MMP7 [PMID 26262998, 30204913]; MMP9 [PMID 1666626, 15147517, 15531749, 17015178, 17669387, 18006877 and 4 more]; MUC5AC [PMID 26262998, 30204913]; NFE2L2 [PMID 1666626, 23290930]; NFKB1 [PMID 17491020, 17640567, 26262998, 31288001]; PARP1 [PMID 1666626, 14660655, 16112521, 17320762, 19064679, 19360361 and 13 more]; PPARG [PMID 15705899, 20939553]; PPP2CA [PMID 1666626, 23288922]; PTK2 [PMID 1666626, 11504702, 11803030, 12140745, 14660655, 15816534 and 21 more]; PTPN2 [PMID 31248982]; RELA [PMID 17640567, 26262998, 27238871, 31288001]; SERPINE1 [PMID 11681624, 26867495]; SIRT1 [PMID 31288001]; SNCA [PMID 17690948, 26262998]; SOD1 [PMID 31162603, 31288001]; SRC [PMID 1666626, 23290930]; TGFB1 [PMID 19268487, 26867495]; TNF [PMID 1666626, 17079650, 17118622, 17491020, 19464576, 20359552 and 5 more]; TOP2A [PMID 15935817, 22218491, 31248982]; TP53 [PMID 12807757, 16753831, 17030796, 26262998, 31288001]; VEGFA [PMID 1666626, 15705899, 20939553, 23559866, 29124153]; XBP1 [PMID 1666626, 18951912, 24053669, 26262998].
MPO controls consumption of 1,2-phenylenediamine [PMID 3030588]; 2,4-dichloroaniline [PMID 20199096]; 2,4-dimethylaniline [PMID 20199096]; 2,6-dimethylaniline [PMID 20199096]; 2-naphthylamine [PMID 9288889]; 3,4-dichloroaniline [PMID 20199096]; 3,4-dimethylaniline [PMID 20199096]; 3-Chloroaniline [PMID 20199096]; 4'-hydroxydiclofenac; 4,4'-methylene-bis-(2-chloroaniline) [PMID 9288889]; 4-chloroaniline [PMID 20199096]; 4-fluoroaniline [PMID 20199096]; 4-nitroaniline [PMID 20199096]; 5,5-dimethyl-1-pyrroline N-oxide [PMID 28754375]; 5-hydroxydiclofenac; Dibromoacetonitrile [PMID 25614581]; N'-acetylisoniazid [PMID 26867495]; acetohydrazide [PMID 26867495]; albuterol [PMID 19462961]; aminoglutethimide [PMID 20199096]; aniline [PMID 20199096]; benzene [PMID 1666626, 17885617]; benzidine [PMID 9288889]; biphenyl-4-amine [PMID 9288889]; bisphenol A [PMID 1666626].
MPO controls consumption of buta-1,3-diene [PMID 1328183]; chelidonine [PMID 31288001]; clozapine [PMID 35575633]; desmethylnaproxen; diclofenac; ethanol [PMID 31288001]; etoposide [PMID 16841962]; fenoterol [PMID 19462961]; glutathione; hydrazine [PMID 26867495]; hydrogen peroxide [PMID 206633, 225142, 3032796, 7510950, 7866270, 9065416 and 24 more]; hydroquinone [PMID 10994872, 31248982]; indometacin; isoniazide [PMID 26867495]; menadione [PMID 26867495]; naproxen; nimesulide [PMID 20939553]; nitric oxide [PMID 34085520]; o-anisidine [PMID 20199096]; o-toluidine [PMID 20199096]; p-toluidine [PMID 20199096]; phenol [PMID 1666626]; phenol red [PMID 31288001]; procainamide [PMID 20199096]; quetiapine fumarate [PMID 35575633].
MPO controls consumption of sulfamethoxazole [PMID 25531135]; terbutaline [PMID 19462961]; thiabendazole [PMID 21513789]; umbelliferone [PMID 23994743].
MPO controls expression of ICAM1 [PMID 21242819]; NOS2; PTGS2; TNF.
MPO controls production of 1,4-benzoquinone [PMID 31248982]; acrolein [PMID 26262998]; cyanides [PMID 25614581]; glutathione [PMID 31288001]; glutathione disulfide [PMID 31288001]; hydroquinone [PMID 1666626]; hypochlorous acid [PMID 206633, 225142, 3032796, 7772042, 7866270, 9348429 and 17 more]; nimesulide [PMID 20939553]; nitrososulfamethoxazole [PMID 25531135]; superoxide [PMID 26867495].
MPO has its expression controlled by NTN1.
MPO has its state changed by CES1 [PMID 3111576, 21049984]; CES2 [PMID 3111576, 21049984]; CXCL8 [PMID 25435355, 28238931]; FADS1 [PMID 3111576]; HSPA1A [PMID 25435355, 31730894]; PLA2G5 [PMID 3111576, 9495842].
MPO is affected by (+)-catechin [PMID 26187476]; (+)-epicatechin-3-O-gallate [PMID 26187476]; (-)-epigallocatechin 3-gallate [PMID 26187476]; (1->3)-beta-D-glucan [PMID 17654044]; 1-chloro-2,4-dinitrobenzene [PMID 17374397]; 12-methyltetradecanoic acid [PMID 7765980]; 2,2',4,4'-tetrachlorobiphenyl [PMID 15673847]; 2,6-dihydroxybenzoic acid [PMID 24060682]; 2-bromohexadecanoic acid [PMID 30076181]; 3,4-dihydroxybenzoic acid [PMID 24060682]; 4'-hydroxydiclofenac [PMID 28754375]; 4-(ethoxymethylene)-2-phenyloxazol-5-one [PMID 17374397]; 4-amino-TEMPO [PMID 34085520]; 4-carboxy-TEMPO [PMID 34085520]; 5,5-dimethyl-1-pyrroline N-oxide [PMID 20199096]; 5-aza-2'-deoxycytidine [PMID 17185465]; 6-propyl-2-thiouracil [PMID 17070108]; Aluminum [PMID 17402216]; Arsenic Trioxide [PMID 11133770, 12130515]; Bisphenol A diglycidyl ether [PMID 29162556]; CGP 52608 [PMID 28238834]; Calcimycin [PMID 18987595]; Copper [PMID 15557676]; D-penicillamine [PMID 6324512, 25614581]; Glucose [PMID 32942007].
MPO is affected by L-ascorbic acid [PMID 19462961]; L-cysteine [PMID 25614581]; Mercury [PMID 15557676]; N,N-dimethylformamide [PMID 18063697]; N-acetyl-L-cysteine [PMID 25614581]; N-formyl-L-methionyl-L-leucyl-L-phenylalanine [PMID 16601795, 18987595, 22906169]; N-methyl-4-phenylpyridinium [PMID 24810058]; Resveratrol [PMID 23593274]; TEMPO [PMID 34085520]; Vinpocetine [PMID 26519479]; abacavir [PMID 19891054]; aflatoxin B1 [PMID 30157460]; all-trans-retinoic acid [PMID 11133770, 12130515, 16140954, 17218384, 30076181]; aminoglutethimide [PMID 26102013]; arachidonic acid [PMID 3111576]; aristolochic acid A [PMID 33212167]; arsenite(3-) [PMID 23974009]; benzo[a]pyrene [PMID 25435355, 27901495]; benzohydrazide [PMID 7772042]; benzoic acid [PMID 24060682]; bivalirudin [PMID 18701766]; cadaverine [PMID 34085520]; caffeic acid [PMID 24060682]; carvedilol [PMID 16601795, 18987595]; ceric oxide [PMID 23726862].
MPO is affected by cerium trichloride [PMID 28954213]; chlorpyrifos [PMID 26519479, 27268782, 28373059, 30267645]; cisplatin [PMID 27594783]; clozapine [PMID 35575633]; coenzyme Q10 [PMID 26519479]; curcumin [PMID 23291280, 30342014]; desmethylnaproxen [PMID 28754375]; dexamethasone [PMID 34742744]; dibenziodolium [PMID 22906169]; ethylenediamine [PMID 34085520]; gallic acid [PMID 24060682]; gallocatechin [PMID 26187476]; gemcitabine [PMID 20531411]; glutathione [PMID 19462961, 25614581]; heparin [PMID 34085520]; hexane-1,6-diamine [PMID 34085520]; hydrogen peroxide [PMID 20199096, 25614581, 26102013, 28754375]; indometacin [PMID 25614581]; irinotecan [PMID 15956246]; lipopolysaccharide [PMID 17038636, 21963898, 27020608, 30633930, 32147387, 35953652 and 2 more]; manganese(II) chloride [PMID 22906169]; melatonin [PMID 26519479]; n-propyl gallate [PMID 24060682]; nickel sulfate [PMID 17374397]; nitrogen dioxide [PMID 27206323].
MPO is affected by nitrososulfamethoxazole; phenol red [PMID 31288001]; phorbol 13-acetate 12-myristate [PMID 3030588, 7812673, 8113982, 8273558, 11529688, 16601795 and 7 more]; picoxystrobin [PMID 33512557]; potassium chloride [PMID 25614581]; potassium cyanide [PMID 3030588]; putrescine [PMID 34085520]; quetiapine fumarate [PMID 35575633]; rotenone [PMID 33512557]; salicylic acid [PMID 24060682]; simvastatin [PMID 17038636]; sodium azide [PMID 19462961, 22906169, 25614581]; sodium cyanide [PMID 19462961]; sodium hypochlorite [PMID 25614581]; spermine [PMID 34085520]; syringic acid [PMID 24060682]; theophylline [PMID 12016098]; thiophenes [PMID 16140954]; titanium dioxide [PMID 23726862]; trichostatin A [PMID 17185465]; trimethylenediamine [PMID 34085520]; valproic acid [PMID 17963808, 29154799, 34742744]; wortmannin [PMID 18987595]; zinc oxide [PMID 23726862].
MPO is in a complex with APOA1; RORA.